RHEA:20900: N-benzyloxycarbonylglycine hydrolase

Enzyme classification: EC 3.5.1.58, N-benzyloxycarbonylglycine hydrolase
Equation: N-benzyloxycarbonylglycine + H2O + H(+) = benzyl alcohol + glycine + CO2
Left side:
- N-benzyloxycarbonylglycine [N-benzyloxycarbonylglycinate]: CHEBI:368997; formula C10H10NO4, charge -1; SMILES O=C([O-])CNC(=O)OCc1ccccc1
- H2O [water]: CHEBI:15377; formula H2O, charge 0; SMILES O
- H(+) [hydron]: CHEBI:15378; formula H, charge 1; SMILES [H+]
Right side:
- benzyl alcohol: CHEBI:17987; formula C7H8O, charge 0; SMILES OCc1ccccc1
- glycine [glycine zwitterion]: CHEBI:57305; formula C2H5NO2, charge 0; SMILES [NH3+]CC(=O)[O-]
- CO2 [carbon dioxide]: CHEBI:16526; formula CO2, charge 0; SMILES O=C=O
Reaction SMILES (left to right): O=C([O-])CNC(=O)OCC1=CC=CC=C1.[H]O[H].[H+]>>OCC1=CC=CC=C1.[NH3+]CC(=O)[O-].O=C=O
Status: approved, chemically balanced.
Gene Ontology function: GO:0050125 N-benzyloxycarbonylglycine hydrolase activity
Cross-references: MetaCyc N-BENZYLOXYCARBONYLGLYCINE-HYDROLASE-RXN; KEGG R02551
Comment: Published in: Murao, S., Matsumura, E. and Kawano, T. Isolation and characterization of a novel enzyme, N α-benzyloxycarbonyl amino acid urethane hydrolase, from Streptococcus faecalis R ATCC 8043. Agric. Biol. Chem. 49 (1985) 967–972.
